# BCR-ABL fusion kinase to RAS-ERK signaling pathway
KEGG network element N00002, Homo sapiens
Type: Variant

[Definition]
BCR-ABL -> GRB2 -> SOS -> RAS -> RAF -> MEK -> ERK

[Steps]
(1) BCR-ABL (ABL1*) activates GRB2.
(2) GRB2 activates SOS (SOS1, SOS2).
(3) SOS activates RAS (HRAS, KRAS, NRAS).
(4) RAS activates RAF (ARAF, BRAF, RAF1).
(5) RAF activates MEK (MAP2K1, MAP2K2).
(6) MEK activates ERK (MAPK1, MAPK3).

[Variants]
  25v1 (BCR-ABL)  BCR-ABL1 fusion
  25v2 (BCR-ABL)  First generation TKI-resistant ABL1 mutation

[Genes]
  ABL1; ABL proto-oncogene 1, non-receptor tyrosine kinase (GeneID 25)
  GRB2; growth factor receptor bound protein 2 (GeneID 2885)
  SOS1; SOS Ras/Rac guanine nucleotide exchange factor 1 (GeneID 6654)
  SOS2; SOS Ras/Rho guanine nucleotide exchange factor 2 (GeneID 6655)
  HRAS; HRas proto-oncogene, GTPase (GeneID 3265)
  KRAS; KRAS proto-oncogene, GTPase (GeneID 3845)
  NRAS; NRAS proto-oncogene, GTPase (GeneID 4893)
  ARAF; A-Raf proto-oncogene, serine/threonine kinase (GeneID 369)
  BRAF; B-Raf proto-oncogene, serine/threonine kinase (GeneID 673)
  RAF1; Raf-1 proto-oncogene, serine/threonine kinase (GeneID 5894)
  MAP2K1; mitogen-activated protein kinase kinase 1 (GeneID 5604)
  MAP2K2; mitogen-activated protein kinase kinase 2 (GeneID 5605)
  MAPK1; mitogen-activated protein kinase 1 (GeneID 5594)
  MAPK3; mitogen-activated protein kinase 3 (GeneID 5595)

[Network maps]
  Chronic myeloid leukemia (nt06276)
  ERK signaling (cancer) (nt06210)

[Pathways]
  Chronic myeloid leukemia (hsa05220)

[Diseases]
  Chronic myeloid leukemia (H00004)

[References]
  Faderl S et al. The biology of chronic myeloid leukemia. N Engl J Med 341:164-72 (1999) doi:10.1056/NEJM199907153410306
  Deininger MW et al. The molecular biology of chronic myeloid leukemia. Blood 96:3343-56 (2000)
  Calabretta B and Perrotti D. The biology of CML blast crisis. Blood 103:4010-22 (2004) doi:10.1182/blood-2003-12-4111
